G3BP2 (GTPase activating protein (SH3 domain) binding protein 2)
Signalling relations curated in SPIKE. Organism: Homo sapiens.

Interacts with: ABL1 [PMID 17474147]; STK24 (IP) [PMID 17353931]